NnrR regulon
Sphingomonas wittichii RW1, RegPrecise 3

Biological process: Denitrification
Effector: Nitric oxide
Regulator family: CRP
Regulator locus tag: Swit_5204
Regulog: NnrR - Sphingomonadales
Regulator type: Transcription factor
Regulation mode: activator
Size: 5 genes in 2 operons
Method: comparative genomics reconstruction; positions are relative to the first gene's start codon

Regulated operons:
Operon nnrR
  Site: GTTTGCGCTGGCGCAAAC at 10 (score 5.4)
  nnrR (Swit_5204): Nitric oxide responding transcriptional regulator NnrR (Crp/Fnr family)
Operon hmp1-tehB-Swit_5201-norB
  Site: GTTTGCGCCAGCGCAAAC at -71 (score 5.4)
  hmp1 (Swit_5203): Flavohemoprotein, nitric oxide dioxygenase
  tehB (Swit_5202): possible tellurite resistance protein
  Swit_5201: hypothetical protein
  norB (Swit_5200): Nitric-oxide reductase (EC 1.7.99.7), quinol-dependent
